Inflammation, depression and cardiovascular disease in women: the role of the immune system across critical reproductive events
Inflammation, depression and cardiovascular disease in women: the role of the immune system across critical reproductive events. Gabriella F. Mattina, et al. Ther Adv Cardiovasc Dis. 2019;13:1753944719851950. PMC6545651, F1

An overview of the proposed mechanism by which inflammation promotes the development of both depression and cardiovascular disease in women.Risk exposures promote the disruption of several biological systems, including the HPA axis, RAAS, and serotonin/kynurenine metabolism pathway, which leads to inflammatory changes. It is hypothesized that women experience a greater amount of risk exposures, and when coupled with altered biological systems, produces a heightened pro-inflammatory state that contributes to the development and reinforcement of a cycle linking depression and cardiovascular disease.CRP, C-reactive protein; CVD, cardiovascular disease; HPA, hypothalamus–pituitary–adrenal; IFN, interferon; RAAS, renin–angiotensin–aldosterone system; TNF, tumor necrosis factor.
